MNXR105470: Facilitated diffusion

Reaction: butanoyl-CoA (MNXM1104300) [side 1] + (R)-carnitine (MNXM1105737) [side 2] = butanoyl-CoA (MNXM1104300) [side 2] + (R)-carnitine (MNXM1105737) [side 1]
Mass and charge balanced. Transport between compartments.
Compounds:
- butanoyl-CoA (MNXM1104300; chebi:57371), C25H38N7O17P3S, charge -4, SMILES CCCC(=O)SCCNC(=O)CCNC(=O)[C@H](O)C(C)(C)COP(=O)([O-])OP(=O)([O-])OC[C@H]1O[C@@H](N2C=NC3=C2N=CN=C3N)[C@H](O)[C@@H]1OP(=O)([O-])[O-]
- (R)-carnitine (MNXM1105737; chebi:16347), C7H15NO3, charge 0, SMILES C[N+](C)(C)C[C@H](O)CC(=O)[O-]

The same reaction in each source database:
- BiGG r1401 (Facilitated diffusion): Butanoyl-CoA [cytosol] + L-Carnitine [mitochondrion] = L-Carnitine [cytosol] + Butanoyl-CoA [mitochondrion]
